Synthetic Pathway Using a Macrocyclic Approach
Striving for Uniformity: A Review on Advances and Challenges To Achieve Uniform Polyethylene Glycol. Cláudia Bento, et al. Org Process Res Dev. 2024 Apr 19;28(4):860-890. PMC11036406, S5

(A) Macrocyclization of PEGs and consecutive longer PEG synthesis. (B) Monofunctionalization of PEGs.

Automatic matches of the figure's words to Homo sapiens gene names (unchecked): NR4A1, ADHFE1, BPIFA4P, NSMAF, CNTRL
